P2Y2 Receptor and EGFR Cooperate to Promote Prostate Cancer Cell Invasion via ERK1/2 Pathway
P2Y2 Receptor and EGFR Cooperate to Promote Prostate Cancer Cell Invasion via ERK1/2 Pathway. Wei-Hua Li, et al. PLoS One. 2015;10(7):e0133165. PMC4504672, F8

. Diagram depicting the involvement of P2Y2-EGFR-ERK1/2 pathway and IL-8 upregulation in ATP-promoted invasion and migration of prostate cancer cells.
